Ipsapirone hydrochloride (USAN)
KEGG drug D04611

Properties
- Formula: C19H23N5O3S. HCl
- Exact mass: 437.1288
- Mol weight: 437.94

Efficacy
- Antianxiety, Serotonin 5-HT1A receptor agonist

Targets
- HTR1A

Pathways of the targets
- Neuroactive ligand-receptor interaction (hsa04080)
- Serotonergic synapse (hsa04726)

Class
- Neuropsychiatric agent
- DG01483  5-HT1A-receptor agonist

Classification
- Drug groups > Neuropsychiatric agent > DG01483  5-HT1A-receptor agonist
- Target-based classification of drugs > G Protein-coupled receptors > Rhodopsin family > Serotonin > HTR1A

Comment
- Buspirone derivative

Cross-references
- CAS: 92589-98-5
- PubChem: 47206455
- LigandBox: D04611
